MS4A1: innate immunity interactions
Curated in InnateDB. Organism: Homo sapiens.

- MS4A1 interacts with IRF4 (physical association; MS4A1 dna). chromatin immunoprecipitation assays, lymphocyte, Burkitt lymphoma cell line, PMID 12676954
- MS4A1 interacts with USF1 (physical association; MS4A1 dna). electrophoretic mobility supershift assay, B cell, B-lymphoblastoid cell line, PMID 9354667
- SPI1 interacts with MS4A1 (physical association; MS4A1 dna). electrophoretic mobility supershift assay, B cell, B-lymphoblastoid cell line, PMID 9354667